Ptges3, prostaglandin E synthase 3 (cytosolic) (Mus musculus)
============================================================

Lipid-related gene in the LIPID MAPS Proteome Database (LMP002473). Gene ID 56351. UniProt Q9R0Q7.

Synonyms: 5730442A20Rik; Ptges; Tebp; cPGES; p23; sid3177
Alternate names: prostaglandin E synthase 3; sid 3177; p23 cochaperone; hsp90 co-chaperone; telomerase-binding protein p23; telomerase binding protein, p23; progesterone receptor complex p23; cytosolic prostaglandin E2 synthase
Map Location: 10 D3 10
EC Number: 5.3.99.3
Catalytic Activity: (5Z,13E)-(15S)-9-alpha,11-alpha-epidioxy-15- hydroxyprosta-5,13-dienoate = (5Z,13E)-(15S)-11-alpha,15- dihydroxy-9-oxoprosta-5,13-dienoate. {ECO:0000250 UniProtKB:Q15185}.
Function: Cytosolic prostaglandin synthase that catalyzes the oxidoreduction of prostaglandin endoperoxide H2 (PGH2) to prostaglandin E2 (PGE2). Molecular chaperone that localizes to genomic response elements in a hormone-dependent manner and disrupts receptor-mediated transcriptional activation, by promoting disassembly of transcriptional regulatory complexes. Facilitates HIF alpha proteins hydroxylation via interaction with EGLN1/PHD2, leading to recruit EGLN1/PHD2 to the HSP90 pathway. {ECO:0000250 UniProtKB:Q15185}.
Pathway: Lipid metabolism; prostaglandin biosynthesis. {ECO:0000250 UniProtKB:Q15185}.
Similarity: Belongs to the p23/wos2 family. {ECO:0000305}.
Similarity: Contains 1 CS domain. {ECO:0000255 PROSITE- ProRule:PRU00547}.
Subcellular Location: Cytoplasm {ECO:0000250 UniProtKB:Q3ZBF7}.
Subunit: Binds to the progesterone receptor. Interacts with TERT; the interaction, together with HSP90AA1, is required for correct assembly and stabilization of the telomerase holoenzyme complex. Interacts (via PXLE motif) with EGLN1/PHD2, recruiting EGLN1/PHD2 to the HSP90 pathway to facilitate HIF alpha proteins hydroxylation. {ECO:0000250 UniProtKB:Q15185}.
Tissue Specificity: Expressed in testis, kidney, bladder and ovary. {ECO:0000269 PubMed:14563409}.
KEGG pathways: Arachidonic acid metabolism
BioCyc pathways: biosynthesis of prostaglandins
Reactome pathways: Attenuation phase; HSF1 activation
GO function: prostaglandin-E synthase activity (ISS); telomerase activity (IEA); unfolded protein binding (ISS)
GO process: cell proliferation (IMP); chaperone cofactor-dependent protein refolding (IEA); glucocorticoid receptor signaling pathway (IMP); glycogen biosynthetic process (IMP); lung saccule development (IMP); prostaglandin biosynthetic process (ISS); skin development (IMP)
GO component: cytoplasm (IEA); extracellular vesicular exosome (IEA); telomerase holoenzyme complex (IEA)
Domains: CS domain; HSP20-like chaperone